Type: protein
Organism: Homo sapiens

Curated causal relations that act on it:
1. DZIP3 (E3 ubiquitin-protein ligase DZIP3) up-regulates the activity of [this protein] by monoubiquitination at Lys119 (IQAVLLPkKTESHKA).
  Evidence (PMID 18206970; Homo sapiens, HEK-293 cell): 2A-HUB catalyzes monoubiquitination of H2A at lysine 119, functioning as a combinatoric component of the repression machinery required for specific gene regulation programs. Thus, 2A-HUB mediates a selective repression of a specific set of chemokine genes in macrophages, critically modulating migratory responses to TLR activation. H2A monoubiquitination acts to prevent FACT recruitment at the transcriptional promoter region, blocking RNA polymerase II release at the early stage of elongation.
2. SLBP (Histone RNA hairpin-binding protein) increases the expression of [this protein] by translation regulation.
  Evidence (PMID 19155325; Homo sapiens, U2-OS cell): Synthesis of mature histone mRNA requires only a single processing reaction: an endonucleolytic cleavage between a conserved stem-loop and a purine-rich downstream element to form the 3' end. The stem-loop binding protein (SLBP) is required for processing, and following processing, histone mRNA is transported to the cytoplasm, where SLBP participates in translation of the histone mRNA We used radiolabeled probes generated by PCR targeting the open reading frame (ORF) to detect histones H2A, H2B, H3, H4, and H1 and used 7SK snRNA as a loading control (Fig. 2A). The abundance of histone H2A, H2B, H3, and H4 mRNAs is reduced to 37% to 70% of control levels in the SLBP knockdown cells when compared to the C2 control.

Regulated entity: H2AC20
Identifier: Q16777
Protein name: Histone H2A type 2-C